MNXR151316: inositol-phosphate phosphatase

Reaction: inositol (MNXM727692) + phosphate (MNXM9) = 1D-myo-inositol 2-phosphate (MNXM8031) + H2O (WATER)
Mass and charge balanced.
Compounds:
- inositol (MNXM727692; chebi:24848), C6H12O6, charge 0, SMILES OC1C(O)C(O)C(O)C(O)C1O
- phosphate (MNXM9; chebi:43474), HO4P, charge -2, SMILES [H]OP(=O)([O-])[O-]
- 1D-myo-inositol 2-phosphate (MNXM8031; chebi:84142), C6H11O9P, charge -2, SMILES O=P([O-])([O-])O[C@@H]1[C@H](O)[C@@H](O)[C@H](O)[C@@H](O)[C@@H]1O
- H2O (WATER; mnx:WATER), H2O, charge 0, SMILES [H]O[H]
EC numbers: 3.1.3.25 (inositol-phosphate phosphatase)

The same reaction in each source database:
- SABIO-RK 12404: H2O + 1D-myo-Inositol 2-phosphate = Phosphate + myo-Inositol
